Mcm10: innate immunity interactions
Curated in InnateDB. Organism: Mus musculus.

- Zfp322a interacts with Mcm10 (physical association; Mcm10 dna). chromatin immunoprecipitation array, embryonic stem cell line, PMID 24550733